Cfap54 (MGI:MGI:1922208)
Organism: Mus musculus
Type: Gene Ontology causal activity model

Annotated activities:
- Cfap54 has no recorded molecular function [GO_REF:0000015]
- Cfap54 acts causally upstream of or within cerebrospinal fluid circulation (occurs in ependymal cell; occurs in brain) [PMID 32704025]
- Cfap54 acts causally upstream of or within motile cilium assembly (occurs in sperm) [PMID 32704025]
- Cfap54 acts causally upstream of or within mucociliary clearance (occurs in paranasal sinus) [PMID 32704025]
- Cfap54 acts causally upstream of or within mucociliary clearance (occurs in nasal cavity epithelium) [PMID 32704025]
Other statements:
- cerebrospinal fluid circulation (occurs in brain) [PMID 32704025]